Pathway: pyridoxal 5'-phosphate biosynthesis
Organism: Bifidobacterium animalis subsp. lactis (strain AD011)

Class: Cofactor biosynthesis

Member: Pyridoxal 5'-phosphate synthase subunit PdxS, gene pdxS (BLA_0600), UniProt B8DWP6, EC 4.3.3.6
  aldehydo-D-ribose 5-phosphate + D-glyceraldehyde 3-phosphate + L-glutamine = pyridoxal 5'-phosphate + L-glutamate + phosphate + 3 H2O + H(+) [RHEA:31507]
  Evidence for the pathway: by sequence model
